Relations of Homo sapiens PPFIA4 in Comparative Toxicogenomics Database, through Pathway Commons
Pathway Commons computed the links between genes from records about chemicals. Many just mean that two genes share a chemical or a treatment in the cited papers.

PPFIA4 has its expression controlled by NOG [PMID 27188386].
PPFIA4 has its state changed by AQP7 [PMID 11972053, 32406909]; AQP9 [PMID 11972053, 19341753, 32406909]; AS3MT [PMID 28537708, 32406909]; CTSL [PMID 23968587, 32406909]; GSTO1 [PMID 16930657, 32406909]; PNP [PMID 12928150, 19248796, 32406909]; SLCO1B1 [PMID 16479312, 32406909].
PPFIA4 is affected by 4,4'-sulfonyldiphenol [PMID 27685785]; 4-nonylphenol [PMID 23626723]; 4-tert-octylphenol [PMID 23626723]; Aflatoxin B2 alpha [PMID 30157460]; Arsenic [PMID 25304211, 32525701]; N(alpha)-methyl-L-tryptophan [PMID 31054353]; Tungsten carbide [PMID 20105288]; acrylamide [PMID 32763439]; aflatoxin B1 [PMID 30157460]; all-trans-retinoic acid [PMID 33167477]; aristolochic acid A [PMID 33212167]; arsenite(3-) [PMID 32406909]; atrazine [PMID 22378314]; benzo[a]pyrene [PMID 27901495]; butanal [PMID 26079696]; carbamazepine [PMID 25979313]; cobalt atom [PMID 20105288]; cobalt dichloride [PMID 20105288]; dioxygen [PMID 24236059, 26516004]; dorsomorphin [PMID 27188386]; ethanol [PMID 20621659, 23378141]; folic acid [PMID 23378141]; gemcitabine [PMID 17039268]; lead(0) [PMID 28903495]; mercury dibromide [PMID 26272509, 27188386].
PPFIA4 is affected by methylmercury chloride [PMID 23179753, 28001369]; nickel atom [PMID 24768652]; nickel dichloride [PMID 21455298]; phenylmercury acetate [PMID 26272509, 27188386]; polychlorobiphenyl [PMID 21334430]; propanal [PMID 26079696]; rotenone [PMID 32178731]; silicon dioxide [PMID 25351596, 25895662]; sodium arsenite [PMID 21925251, 29301061]; sunitinib [PMID 31533062]; thapsigargin [PMID 22378314]; thimerosal [PMID 27188386]; triclosan [PMID 30510588]; tunicamycin [PMID 22378314]; valproic acid [PMID 27188386, 29154799]; vorinostat [PMID 27188386].
PPFIA4 is in a complex with G3BP1.